PI3K pathway activated by EGF-stimulated EGFR or by the constitutively activated EGFRvIII
Single-cell proteomic chip for profiling intracellular signaling pathways in single tumor cells. Qihui Shi, et al. Proc Natl Acad Sci U S A. 2012 Jan 10;109(2):419-424. PMC3258586, Fig. 1

The PI3K pathway activated by EGF-stimulated EGFR or by the constitutively activated EGFRvIII. All proteins in light blue with central yellow background were assayed. Orange background proteins were expressed in the cell lines U87 EGFRvIII or U87 EGFRvIII PTEN. The oval, yellow background components are the investigated molecular perturbations.

Text mining of the figure suggests these Homo sapiens genes: EGFR, SRC, PTEN, MTOR, EGF
